Immunoglobulin superfamily, LISCH7
Organism: Homo sapiens
Source: UniProt family, family

Members (3):
1. ILDR1, ILDR2, LSR